Organism: Gluconacetobacter diazotrophicus (strain ATCC 49037 / DSM 5601 / CCUG 37298 / CIP 103539 / LMG 7603 / PAl5)

Sub-pathway: (R)-pantoate from 3-methyl-2-oxobutanoate
Step 1 of 2: 3-methyl-2-oxobutanoate hydroxymethyltransferase, gene panB (GDI3788), UniProt A9H9N2, EC 2.1.2.11
  (6R)-5,10-methylene-5,6,7,8-tetrahydrofolate + 3-methyl-2-oxobutanoate + H2O = 2-dehydropantoate + (6S)-5,6,7,8-tetrahydrofolate [RHEA:11824]
  Cofactors: Mg(2+)
  Location: Cytoplasm
  Function: Catalyzes the reversible reaction in which hydroxymethyl group from 5,10-methylenetetrahydrofolate is transferred onto alpha-ketoisovalerate to form ketopantoate.
  Evidence for the pathway: by sequence model

Pathway: (R)-pantothenate biosynthesis (cofactor biosynthesis) in Gluconacetobacter diazotrophicus (strain ATCC 49037 / DSM 5601 / CCUG 37298 / CIP 103539 / LMG 7603 / PAl5).
